MNXR163628: intrinsic cysteine-dependent pyridinium-3,5-bisthiocarboxylic acid mononucleotide synthase

Reaction: 2 H(+) + [Protein]-L-cysteine + 1-(5-O-phospho-beta-D-ribofuranosyl)-5-(sulfanylcarbonyl)pyridinium-3-carbonyl adenylate = AMP + [Protein]-S-[1-(5-O-phosphono-beta-D-ribofuranosyl)-5-(sulfanylcarbonyl)pyridin-1-ium-3-carbonyl]-L-cysteine
Mass and charge balanced.
Compounds:
- H(+) (MNXM1; mnx:PROTON), H, charge 1, SMILES [H+]
- [Protein]-L-cysteine (MNXM73306; keggC:C02743), C4H6N2O2S*2, charge 0, SMILES [*]NC(=O)[C@H](CS)NC([*])=O
- 1-(5-O-phospho-beta-D-ribofuranosyl)-5-(sulfanylcarbonyl)pyridinium-3-carbonyl adenylate (MNXM745226; chebi:137358), C22H23N6O16P2S, charge -3, SMILES NC1=NC=NC2=C1N=CN2[C@@H]1O[C@H](COP(=O)([O-])OC(=O)C2=CC(C(=O)[S-])=C[N+]([C@@H]3O[C@H](COP(=O)([O-])[O-])[C@@H](O)[C@H]3O)=C2)[C@@H](O)[C@H]1O
- AMP (MNXM728294; chebi:456215), C10H12N5O7P, charge -2, SMILES NC1=NC=NC2=C1N=CN2[C@@H]1O[C@H](COP(=O)([O-])[O-])[C@@H](O)[C@H]1O
- [Protein]-S-[1-(5-O-phosphono-beta-D-ribofuranosyl)-5-(sulfanylcarbonyl)pyridin-1-ium-3-carbonyl]-L-cysteine (MNXM743700; keggC:C21881), C16H19N3O11PS2*2, charge 1, SMILES [*]NC(=O)[C@H](CSC(=O)C1=C[N+]([C@@H]2O[C@H](COP(=O)(O)O)[C@@H](O)[C@H]2O)=CC(C(=O)S)=C1)NC([*])=O
EC numbers: 4.4.1.37 (intrinsic cysteine-dependent pyridinium-3,5-bisthiocarboxylic acid mononucleotide synthase)

The same reaction in each source database:
- KEGG R12064: 1-(5-O-Phospho-beta-D-ribofuranosyl)-5-(sulfanylcarbonyl)pyridin-1-ium-3-carbonyl adenylate + [Protein]-L-cysteine <=> AMP + [Protein]-S-[1-(5-O-phosphono-beta-D-ribofuranosyl)-5-(sulfanylcarbonyl)pyridin-1-ium-3-carbonyl]-L-cysteine
